GabR regulon
Ralstonia metallidurans CH34, RegPrecise 3

Biological process: Gamma-aminobutyrate utilization
Effector: Gamma-aminobutyric acid
Regulator family: GntR/MocR
Regulator locus tag: Rmet_1609
Regulog: GabR - Ralstonia
Regulator type: Transcription factor
Size: 6 genes in 2 operons
Method: comparative genomics reconstruction; positions are relative to the first gene's start codon

Regulated operons:
Operon ddpA-dppB-dppC-dppD-gabT
  Site: CTTGCTTC-(15)-AGGGATTC-(8)-GGGGCAAG at -34 (score 7.1)
  ddpA (Rmet_1614): ABC-type peptide transport system, permease component
  dppB (Rmet_1615): ABC-type peptide transport system, permease component
  dppC (Rmet_1616): ABC-type peptide transport system, periplasmic component
  dppD (Rmet_1617): ABC-type peptide transport system, ATP-binding component
  gabT (Rmet_1618): Gamma-aminobutyrate:alpha-ketoglutarate aminotransferase (EC 2.6.1.19)
Operon argE
  Site: AGTGGCTC-(15)-ATATGGAC-(8)-GGTACCAA at -112 (score 9)
  argE (Rmet_1610): Acetylornithine deacetylase/succinyl-diaminopimelate desuccinylase family
